Pathway figure: Functions of Coronavirus Accessory Proteins: Overview of the State of the Art
Paper: Functions of Coronavirus Accessory Proteins: Overview of the State of the Art. Puxian Fang, et al. Viruses. 2021 Jun;13(6):1139. PMC8231932, F4
Candidate Homo sapiens genes, from OCR of the figure and alias matching: EIF2A, ATF4, FAS, BID, FADD, BCL2, BAX, XBP1, ATF6
Candidate Mus musculus genes, from OCR of the figure and alias matching: Eif2a, Atf4, Fas, Bid, Fadd, Bcl2, Bax, Xbp1, Atf6

Caption: Modulation of unfolded protein responses, apoptosis, and autophagy by coronavirus accessory proteins. Schematic diagram showing the three arms of UPR signaling pathways and the correlated apoptosis and autophagy pathways regulated by accessory proteins. Accessory proteins modulating the pathway are shown in red. Abbreviations: PERK, PKR-like ER protein kinase; IRE1, inositol-requiring enzyme 1; ATF6, activating transcription factor 6; GRP78, glucose-regulated protein, 78 kDa; eIF2α, eukaryotic initiation factor 2 subunit α; ATF4, activating transcription factor 4; CRE, cAMP response element; CHOP, C/EBP-homologous protein; PP1, protein phosphatase 1; GADD34, growth arrest and DNA damage inducible 34; UPRE, unfolded protein response element; ERSE, ER stress response element; XBP, X-box-binding protein; JNK, c-Jun N-terminal kinases; Bcl-2, B-cell lymphoma 2/XL; Bcl-xL, Bcl-2-like protein 1; S1/2P, site-1/2 protease; FADD, Fas associated via death domain; BaX, Bcl2-associated X; Bid, BH3-interacting domain.
